Regulated entity: EME1
Type: protein
Organism: Homo sapiens
Identifier: Q96AY2
Protein name: Structure-specific endonuclease subunit EME1

Curated causal relations that act on it:
1. PLK1 (Serine/threonine-protein kinase PLK1) up-regulates the activity of EME1 by phosphorylation.
  Evidence (PMID 24528857; Homo sapiens): In human cells, EME1 is phosphorylated by both cyclin-dependent kinases (CDKs) and PLK1, and this modification is directly correlated with increased MUS81 cleavage activity in vitro.